carbon dioxide (Homo sapiens): relations recorded in Recon X
These relations were computed from reaction records, so a cited paper may support only one of the underlying steps.

carbon dioxide is produced from formate; hydrogencarbonate [PMID 120192, 234739, 1311094, 1554744, 2111324, 2169869 and 48 more].
carbon dioxide is used to produce (6S)-5,6,7,8-tetrahydrofolate(2-) [PMID 7916605]; glycine [PMID 7916605]; hydrogencarbonate [PMID 120192, 234739, 1311094, 1554744, 2111324, 2169869 and 48 more]; propionyl-CoA(4-) [PMID 1703300].
carbon dioxide reacts with (6R)-5,10-methylenetetrahydrofolate(2-) [PMID 7916605]; 1,2-Dehydrosalsolinol [PMID 8891913, 10556560]; 2-oxoglutarate(2-) [PMID 8187868, 9866202, 12234803, 16489927]; 24,25-dihydrolanosterol [PMID 11111101]; 3-Oxodecanoyl-[acp] [PMID 4452359, 6137188, 7567999, 7834997, 8962082, 11750882]; 3-Oxododecanoyl-[acp] [PMID 4452359, 6137188, 7567999, 7834997, 8962082, 11750882]; 3-Oxohexanoyl-[acp] [PMID 4452359, 6137188, 7567999, 7834997, 8962082, 11750882]; 3-Oxooctanoyl-[acp] [PMID 4452359, 6137188, 7567999, 7834997, 8962082, 11750882]; 3-Oxostearoyl-[acp] [PMID 4452359, 6137188, 7567999, 7834997, 8962082, 11750882]; 3-Oxotetradecanoyl-[acp] [PMID 4452359, 6137188, 7567999, 7834997, 8962082, 11750882]; 3-carboxy-1-hydroxypropylthiamine diphosphate [PMID 3207422, 10676873]; 3-dehydro-4-methylzymosterol [PMID 7946524, 10369263, 11969204, 12837764, 14506130]; 3-oxopalmitoyl-[acyl-carrier protein] [PMID 4452359, 6137188, 7567999, 7834997, 8962082, 11750882]; 3alpha,7alpha-dihydroxy-5beta-cholest-24-enoyl-CoA [PMID 1703300]; 5-amino-1-(5-phosphonato-D-ribosyl)imidazol-3-ium; 5-aminolevulinic acid [PMID 7592562]; L-xylulose [PMID 6821187]; N-acetyl-5-methoxykynuramine [PMID 12044950]; S(8)-aminomethyldihydrolipoylprotein [PMID 15355973]; acetoacetyl-[acp] [PMID 4452359, 6137188, 7567999, 7834997, 8962082, 11750882]; all-cis-icosa-8,11,14-trienoyl-CoA; allantoin [PMID 8248161, 11342423]; ammonium [PMID 175068, 2893372, 3886433, 4347313, 7248316, 7916605 and 1 more]; benzothiazine [PMID 10490271, 10806337]; coenzyme A(4-) [PMID 1703300].
carbon dioxide reacts with coproporphyrinogen I [PMID 17360334]; crotonoyl-CoA(4-) [PMID 3081514]; formate [PMID 12044950]; gamma-glutamyl-beta-aminopropiononitrile [PMID 1968061]; holo-[acyl-carrier protein] [PMID 4452359, 6137188, 7567999, 7834997, 8962082, 11750882]; lanosterol [PMID 11111101]; pantetheine [PMID 13163064]; pantetheine 4'-phosphate(2-) [PMID 4459135, 6061681, 11923312, 13630913, 15893380]; peroxynitrite [PMID 8806753, 9425126]; propionyl-CoA(4-) [PMID 283398, 2649080, 3718468, 9381974]; ubiquinol-10 [PMID 3081514]; water [PMID 7011879, 7574487, 7672338, 10677517, 10938543, 11101628 and 10 more]; zymosterol [PMID 11108725].